# The Regulator of ER Stress and Autophagy TMEM208 (TMEM208) Family (TC 9.B.26)

Transporter Classification Database family. Class 9: Incompletely Characterized Transport Systems; subclass 9.B: Putative transport proteins. 7 transport systems.

9.B.26.1.1  The TMEM208 protein, involved in autophagy and ER stress regulation (Zhao et al. 2013).
Example: TMEM208 of Homo sapiens [Animals]
Protein: TMEM208 (Q9BTX3) - Transmembrane protein 208 - Homo sapiens (Human) - 4 TMS - Endoplasmic reticulum membrane / Multi-pass membrane protein

9.B.26.1.2  The DUF788 family protein of 4 TMSs in a 2 + 2 arrangement.
Example: DUF788 protein of Dictyostelium purpureum [Slime molds]
Protein: F0ZPF9 - Putative uncharacterized protein - Dictyostelium purpureum (Slime mold) - 4 TMS

9.B.26.1.3  TMEM208 homologue of 180 aas and 3 or 4 TMSs.
Example: TMEM208 homologue of Galdieria sulphuraria (Red alga) [Algae]
Protein: Gasu_29790 (M2W1J3) - Uncharacterized protein - Galdieria sulphuraria (Red alga) - 3 TMS

9.B.26.1.4  Uncharacterized protein of 171 aas and 4 TMSs.
Example: UP of Penicillium digitatum (Green mold) [Fungi]
Protein: K9FAK7 - Uncharacterized protein - Penicillium digitatum (strain Pd1 / CECT 20795) (Green mold) - 2 TMS

9.B.26.2.1  Uncharacterized protein of 163 aas and 4 TMSs in a 2 + 2 TMS arrangement.
Example: UP of Tetrahymena thermophila [Ciliates]
Protein: I7M3U3 - Uncharacterized protein - Tetrahymena thermophila (strain SB210) - 3 TMS

9.B.26.2.2  Uncharacterized protein of 151 aas and 4 TMSs
Example: UP of Plasmodium vivax [Alveolata]
Protein: A5JZU0 - Putative uncharacterized protein - Plasmodium vivax (strain Salvador I) - 4 TMS

9.B.26.2.3  Uncharacterized protein of 141 aas and 4 TMSs
Example: UP of Trichomonas vaginalis [Parabasalia]
Protein: A2EH91 - Putative uncharacterized protein - Trichomonas vaginalis - 4 TMS